CKM complex
Organism: Saccharomyces cerevisiae S288C
Complex Portal accession: CPX-1853
Also called: SRB8/9/10/11 complex; CDK kinase module complex; SRB8-SRB11 complex

Cyclin-dependent kinase complex which reversibly associates with the Mediator complex (CPX-3226). The mediator complex lacking the CKM complex has a stimulatory effect on basal transcription. In contrast, the mediator complex containing the sub-complex represses basal transcription. This effect is independent of kinase activity but binding of the complex to the Mediator may interfere with RNAPII recruitment and repress transcription re-initiation.

Properties: Mol. weight = 430 kDa. The complex is roughly 200 × 100 A in size, with two bent features protruding from a globular central density.

Gene Ontology: cyclin-dependent protein serine/threonine kinase activity (GO:0004693); CKM complex (GO:1990508); mediator complex binding (GO:0036033)

Components:
SRB8 (Mediator of RNA polymerase II transcription subunit 12, UniProt P25648)
SSN2 (Mediator of RNA polymerase II transcription subunit 13, UniProt P38931)
SSN3 (Meiotic mRNA stability protein kinase SSN3, UniProt P39073)
SSN8 (RNA polymerase II holoenzyme cyclin-like subunit, UniProt P47821)

EC: 2.7.11.22, 2.7.11.23
Rhea reactions: RHEA:10216, RHEA:46608
Evidence: physical interaction evidence used in manual assertion (ECO:0000353); intact:EBI-1792921
References: PMID 12200444